MNXR152963: Anhydrous-N-Acetylmuramyl-tetrapeptide amidase

Reaction: L-alanine-D-glutamate-meso-2,6-diaminoheptanedioate-D-alanine + 1,6-anhydrous-N-Acetylmuramate = 1,6-anhydrous-N-Acetylmuramyl-tetrapeptide + H2O
Mass and charge balanced.

The same reaction in each source database:
- BiGG AM4PA (Anhydrous-N-Acetylmuramyl-tetrapeptide amidase): L-alanine-D-glutamate-meso-2,6-diaminoheptanedioate-D-alanine + 1,6-anhydrous-N-Acetylmuramate = 1,6-anhydrous-N-Acetylmuramyl-tetrapeptide + H2O H2O
